RHEA:69376: 2-hydroxydodecanoate + O2 = 2-oxododecanoate + H2O2

Participants:
- 2-hydroxydodecanoate: CHEBI:141772; formula C12H23O3, charge -1; SMILES CCCCCCCCCCC(O)C(=O)[O-]
- O2 [dioxygen]: CHEBI:15379; formula O2, charge 0; SMILES O=O
- 2-oxododecanoate: CHEBI:142579; formula C12H21O3, charge -1; SMILES CCCCCCCCCCC(=O)C(=O)[O-]
- H2O2 [hydrogen peroxide]: CHEBI:16240; formula H2O2, charge 0; SMILES OO
Reaction SMILES (left to right): CCCCCCCCCCC(O)C(=O)[O-].O=O>>CCCCCCCCCCC(=O)C(=O)[O-].[H]OO[H]
Status: approved, chemically balanced.
Specific form of: a 2-hydroxy carboxylate + O2 = a 2-oxocarboxylate + H2O2 (RHEA:67936)

Enzymes curated in Swiss-Prot (1 proteins, 1 organisms):
- Arabidopsis thaliana (Mouse-ear cress): GLO4, Peroxisomal (S)-2-hydroxyacid oxidase GLO4 (Q9LJH5; physiological direction left-to-right; experimental; PMID:24408912)

Literature: PMID:24408912
